Decr2, 2-4-dienoyl-Coenzyme A reductase 2, peroxisomal (Mus musculus)
============================================================

Lipid-related gene in the LIPID MAPS Proteome Database (LMP005137). Gene ID 26378. UniProt Q3UVJ7.

Synonyms: -
Map Location: 17 B1 17 13.06 cM
GO function: 2,4-dienoyl-CoA reductase (NADPH) activity (IEA); trans-2-enoyl-CoA reductase (NADPH) activity (IEA)
GO process: unsaturated fatty acid biosynthetic process (IEA)
GO component: peroxisomal membrane (IEA)
Domains: Glucose/ribitol dehydrogenase; NAD(P)-binding domain